FMO1 (SGD:S000001219)
Organism: Saccharomyces cerevisiae S288C
Type: Gene Ontology causal activity model

Annotated activities:
- FMO1 has N,N-dimethylaniline monooxygenase activity [direct assay: PMID 10600176]
- FMO1 acts in protein folding [direct assay: PMID 10077572]
Other statements:
- FMO1 (located in cytosol) [high throughput direct assay: PMID 26928762]
- FMO1 (located in endoplasmic reticulum membrane) [direct assay: PMID 10077572]